EC 1.8.1.16: glutathione amide reductase (BRENDA)
Reaction: 2 glutathione amide +
Synonyms: GAR, garB
MetaCyc pathways: glutathione amide metabolism

Protein:
- Marichromatium gracile [Vergauwen 2002, Vergauwen 2001, van Petegem 2007]

Natural substrates and products:
- glutathione amide disulfide + NADH + H+ -> 2 glutathione amide + NAD+; Marichromatium gracile, Marichromatium gracile DSM 1712 [Vergauwen 2001]
- glutathione amide disulfide + NADPH + H+ -> 2 glutathione amide + NADP+; Marichromatium gracile, Marichromatium gracile DSM 1712 [Vergauwen 2001]
- glutathione disulfide + NADH + H+ -> 2 glutathione + NAD+; Marichromatium gracile, Marichromatium gracile DSM 1712 [Vergauwen 2001]

Cofactors:
- FAD (formation of a charge-transfer complex between one of the newly reduced active site thiols and the oxidized FAD); Marichromatium gracile [Vergauwen 2001]
- FAD (the enzyme forms a dimer, with each monomer consisting of a FAD domain, a Rossmann fold NADH binding domain, and an interface domain); Marichromatium gracile [van Petegem 2007]
- NAD+ (the enzyme forms a dimer, with each monomer consisting of a FAD domain, a Rossmann fold NADH binding domain, and an interface domain); Marichromatium gracile [van Petegem 2007]
- NADH (preferred cofactor); Marichromatium gracile [Vergauwen 2001]

KM:
- 0.0132 mM for NADH (pH 7.1, 25°C); Marichromatium gracile [Vergauwen 2001]
- 0.097 mM for glutathione amide disulfide (pH 7.1, 25°C); Marichromatium gracile [Vergauwen 2001]
- 1.98 mM for NADPH (pH 7.1, 25°C); Marichromatium gracile [Vergauwen 2001]
- 6.9 mM for glutathione disulfide (pH 7.1, 25°C); Marichromatium gracile [Vergauwen 2001]

kcat:
- 0.14 s-1 for NADPH (pH 7.1, 25°C); Marichromatium gracile [Vergauwen 2001]
- 146 s-1 for glutathione disulfide (pH 7.1, 25°C); Marichromatium gracile [Vergauwen 2001]
- 186.8 s-1 for NADH (pH 7.1, 25°C); Marichromatium gracile [Vergauwen 2001]
- 249.7 s-1 for glutathione amide disulfide (pH 7.1, 25°C); Marichromatium gracile [Vergauwen 2001]

kcat/KM:
- 0.07 mM-1 s-1 for NADPH (pH 7.1, 25°C); Marichromatium gracile [Vergauwen 2001]
- 14150 mM-1 s-1 for NADH (pH 7.1, 25°C); Marichromatium gracile [Vergauwen 2001]
- 21.2 mM-1 s-1 for glutathione disulfide (pH 7.1, 25°C); Marichromatium gracile [Vergauwen 2001]
- 2574 mM-1 s-1 for glutathione amide disulfide (pH 7.1, 25°C); Marichromatium gracile [Vergauwen 2001]

Subunits:
- x * 49028, electrospray ionization mass spectrometry; Marichromatium gracile [Vergauwen 2002]
- dimer (2 * 49028, calculation from sequence); Marichromatium gracile [Vergauwen 2001]
- dimer (2 * 49030, nanospray ionization mass spectrometry); Marichromatium gracile [Vergauwen 2001]

Molecular weight:
- 49028 Da (2 * 49028, calculation from sequence); Marichromatium gracile [Vergauwen 2001]
- 49028 Da (x * 49028, electrospray ionization mass spectrometry); Marichromatium gracile [Vergauwen 2002]
- 49030 Da (2 * 49030, nanospray ionization mass spectrometry); Marichromatium gracile [Vergauwen 2001]
- 98000 Da (gel filtration); Marichromatium gracile [Vergauwen 2001]

Crystal structure:
- crystal structure of the the enzyme both alone and in complex with NAD+ at 2.1 and 2.5 A resolution, respectively; Marichromatium gracile [van Petegem 2007]
- grown at 21°C by the hanging-drop vapour-diffusion method using lithium sulfate as a precipitant in the presence of nickel ions. The crystals belong to space group P4(1), with unit-cell parameters a = b = 71.93, c = 223.85 A, alpha = beta = gamma = 90° and one dimer per asymmetric unit. A full set of X-ray diffraction data is collected to 2.1 A resolution with a completeness of 95.2%; Marichromatium gracile [Vergauwen 2002]

Cloning:
- expression in Escherichia coli; Marichromatium gracile [Vergauwen 2001]

Names used:
- GAR; Marichromatium gracile [Vergauwen 2001]
- garB; Marichromatium gracile [Vergauwen 2001]

References:
[Vergauwen 2002] Vergauwen, B.; van Petegem, F.; Remaut, H.; Pauwels, F.; van Beeumen, J.J. Crystallization and preliminary X-ray crystallographic analysis of glutathione amide reductase from Chromatium gracile (2002), Acta Crystallogr. Sect. D, 58, 339-340.
[Vergauwen 2001] Vergauwen, B.; Pauwels, F.; Jacquemotte, F.; Meyer, T.E.; Cusanovich, M.A.; Bartsch, R.G.; van Beeumen, J.J. Characterization of glutathione amide reductase from Chromatium gracile. Identification of a novel thiol peroxidase (Prx/Grx) fueled by glutathione amide redox cycling (2001), J. Biol. Chem., 276, 20890-20897.
[van Petegem 2007] van Petegem, F.; de Vos, D.; Savvides, S.; Vergauwen, B.; van Beeumen, J. Understanding nicotinamide dinucleotide cofactor and substrate specificity in class I flavoprotein disulfide oxidoreductases: crystallographic analysis of a glutathione amide reductase (2007), J. Mol. Biol., 374, 883-999.